One subsystem of iEcSMS35_1347, a genome-scale metabolic model of Escherichia coli SMS-3-5: 1 reaction.

- H2O + Urocanate -> 4-Imidazolone-5-propanoate in the cytosol. Urocanase (EC 4.2.1.49), no gene assigned. Rhea 13103, 13101; KEGG R02914; MetaNetX MNXR105150. Closed in the default model.

Subsystem: Histidine metabolism